Reaction: Fe(2+) + biliverdin IXalpha + CO + 3 an oxidized flavin + 3 H2O = heme b + 3 a reduced flavin + 3 O2
Not balanced or not checked.
Compounds:
- Fe(2+) (MNXM1370983; chebi:29033), Fe, charge 2, SMILES [Fe+2]
- biliverdin IXalpha (MNXM416; chebi:57991), C33H32N4O6, charge -2, SMILES C=CC1=C(C)/C(=C/C2=N/C(=C\C3=C(CCC(=O)[O-])C(C)=C(/C=C4\NC(=O)C(C)=C4C=C)N3)C(CCC(=O)[O-])=C2C)NC1=O
- CO (MNXM726637; chebi:17245), CO, charge 0, SMILES [C-]#[O+]
- an oxidized flavin (MNXM729100; chebi:60531), C12H8N4O2*, charge -1, SMILES [*]N1C2=CC(C)=C(C)C=C2N=C2C(=O)[N-]C(=O)N=C21
- H2O (WATER; mnx:WATER), H2O, charge 0, SMILES [H]O[H]
- heme b (MNXM249; chebi:60344), C34H30FeN4O4, charge -2, SMILES C=CC1=C(C)C2=CC3=C(C=C)C(C)=C4C=C5C(C)=C(CCC(=O)[O-])C6=[N+]5[Fe-2]5(N7C(=CC1=[N+]25)C(C)=C(CCC(=O)[O-])C7=C6)N43
- a reduced flavin (MNXM728238; chebi:62787), C12H11N4O2*, charge 0, SMILES [*]N1C2=CC(C)=C(C)C=C2NC2=C1NC(=O)NC2=O
- O2 (MNXM735438; chebi:15379), O2, charge 0, SMILES O=O

The same reaction in each source database:
- MetaCyc: protoheme + 3 dioxygen + 3 a reduced [NADPH-hemoprotein reductase] + 2 H+ => (Z,Z)-biliverdin-IX alpha + Fe2+ + carbon monoxide + 3 an oxidized [NADPH-hemoprotein reductase] + 3 H2O

Names: heme oxygenase (biliverdin-producing)
EC numbers: 1.14.14.18 (heme oxygenase (biliverdin-producing))
Source identifiers: MetaCyc HEME-OXYGENASE-DECYCLIZING-RXN
MetaNetX MNXR115958
